GTF3C6 (Homo sapiens): relations recorded in Comparative Toxicogenomics Database

GTF3C6 is affected by Lactic Acid [PMID 30851411]; aflatoxin B1 [PMID 22100608]; benzo[a]pyrene [PMID 27901495]; bisphenol A [PMID 31601247]; cadmium atom [PMID 24376830]; dicrotophos [PMID 28302478]; diuron [PMID 35967413]; doxorubicin [PMID 29803840]; fulvestrant [PMID 31601247]; hydrogen peroxide [PMID 20044591]; lead(0) [PMID 28903495]; paracetamol [PMID 21420995, 29067470, 33387578]; sunitinib [PMID 31533062]; urethane [PMID 28818685]; valproic acid [PMID 19101580, 19136453, 21427059, 23179753, 28001369].